Relations of Homo sapiens ORC4 in Comparative Toxicogenomics Database, through Pathway Commons
Pathway Commons computed the links between genes from records about chemicals. Many just mean that two genes share a chemical or a treatment in the cited papers.

ORC4 has its state changed by ABCB1 [PMID 25728017, 28903495]; ALAD [PMID 16341691, 19515364, 20510440, 28903495, 30025905, 30081045]; ALDH2 [PMID 28212632, 28903495]; BACH1 [PMID 28903495, 36096218]; GCLM [PMID 25728017, 28903495]; GSTT1 [PMID 25728017, 28903495]; HECTD4 [PMID 28212632, 28903495]; MT2A [PMID 22005883, 28903495]; MYL2 [PMID 28212632, 28903495]; SLC11A2 [PMID 25483413, 28903495]; SLC4A7 [PMID 17687451, 28903495]; STIM1 [PMID 24953315, 28903495]; TRPC1 [PMID 24953315, 28903495]; VDR [PMID 19515364, 20692022, 23433214, 28903495].
ORC4 is affected by Arsenic [PMID 25304211]; Arsenic Trioxide [PMID 15761015]; Gold [PMID 25523186]; Resveratrol [PMID 23557933]; acetylsalicylic acid [PMID 11906190]; aflatoxin B1 [PMID 30157460]; aristolochic acid A [PMID 33212167]; bisphenol A [PMID 25181051, 31771501, 33670352]; calcitriol [PMID 16002434]; cobalt dichloride [PMID 19376846, 24386269]; dicrotophos [PMID 28302478]; disodium selenite [PMID 18175754]; gallic acid [PMID 34408198]; ivermectin [PMID 32959892]; lead(0) [PMID 28903495]; methylparaben [PMID 31745603]; progesterone [PMID 18070364]; sulindac [PMID 11906190]; testosterone enanthate [PMID 17440010]; trichostatin A [PMID 28542535]; valproic acid [PMID 23179753].